Pathway figure: LPA signaling in osteoclasts
Paper: Lysophosphatidic Acid Signals through Multiple Receptors in Osteoclasts to Elevate Cytosolic Calcium Concentration, Evoke Retraction, and Promote Cell Survival. Danielle M. Lapierre, et al. J Biol Chem. 2010 Aug 13;285(33):25792-25801. PMC2919141, F10

Caption: Proposed mechanism of LPA signaling in osteoclasts. LPA is released by neighboring osteoblasts and binds to LPA receptors on an osteoclast. Binding of LPA to LPA1 activates Gi/o to induce elevation of cytosolic-free calcium, activation of NFAT, and enhancement of survival. Binding of LPA to a distinct LPA receptor (LPAR), likely coupled to G12/13, causes retraction, which is maintained through the Rho/Rho-associated kinase (ROCK) pathway.
